Ankrah2021 - Genome scale metabolic model of Drosophila gut microbe Acetobacter tropicalis (BioModels MODEL2002040004): Pyruvate Metabolism
Organism: Acetobacter tropicalis
3 reactions and 3 genes.

1. L-LACD3 (L__LACD3), EC 1.1.2.3
   L-Lactate + Menaquinone 8 -> Menaquinol 8 + Pyruvate  (cytoplasm)
   Genes: AtDm6_0296 and AtDm6_0297 and AtDm6_0298

2. PFLAC, EC 2.3.1.54
   Acetyl-CoA + Formate <-> CoA + Pyruvate  (cytoplasm)
   Note: pflBD;tdcE;yfiD

3. L-LACD2 (L__LACD2), EC 1.1.2.3
   L-Lactate + Ubiquinone-8 -> Pyruvate + Ubiquinol-8  (cytoplasm)
   Genes: AtDm6_0296 and AtDm6_0297 and AtDm6_0298

Genes: AtDm6_0296, AtDm6_0297, AtDm6_0298